# PGI2
Type: metabolite, approved drug

Targets:
1. EP1 receptor [PTGER1] (agonist, full agonist; pKi 4.8; human; PMID 11999132)
2. EP4 receptor [PTGER4] (agonist, full agonist; pKi 5.1; human; PMID 10952683)
3. IP receptor [PTGIR] (agonist; pKi 7.8; human; PMID 372237)